# Protein phosphatase 2 regulatory subunits
Organism: Homo sapiens
Source: HGNC, mainclass

Members (15):
PPP2R2A, PPP2R2B, PPP2R2C, PPP2R2D, PPP2R3A, PPP2R3B, PPP2R3C, PPP2R5A, PPP2R5B, PPP2R5C, PPP2R5D, PPP2R5E, STRN, STRN3, STRN4